Kinetic measurements of one enzymatic reaction
Bjerkandera adusta: versatile peroxidase (EC 1.11.1.16). Source: A study on reducing substrates of manganese-oxidizing peroxidases from Pleurotus eryngii and Bjerkandera adusta (PMID 9654123).
  forward direction; rate law Michaelis-Menten; pH 3.5; concentration(H2O2) 0.0001 M, Vmax 0.0001167 mol s^-1 g^-1, Km(Reactive blue 38) 6e-06 M
Pleurotus eryngii: versatile peroxidase (EC 1.11.1.16), vpl2 (O94753). Source: A study on reducing substrates of manganese-oxidizing peroxidases from Pleurotus eryngii and Bjerkandera adusta (PMID 9654123).
  forward direction; rate law Michaelis-Menten; pH 3.5; Km(Reactive blue 38) 7e-06 M, Vmax 0.0001667 mol s^-1 g^-1, concentration(H2O2) 0.0001 M

Reaction: H2O2 + Reactive blue 38 <-> 2 H2O + Oxidized reactive blue 38 (SABIO-RK)